Organism: Corynebacterium efficiens (strain DSM 44549 / YS-314 / AJ 12310 / JCM 11189 / NBRC 100395)

Sub-pathway: GMP from XMP (L-Gln route)
Step 1 of 1: GMP synthase [glutamine-hydrolyzing], gene guaA (CE0615), UniProt Q8FRZ3, EC 6.3.5.2
  XMP + L-glutamine + ATP + H2O = GMP + L-glutamate + AMP + diphosphate + 2 H(+) [RHEA:11680]
  Function: Catalyzes the synthesis of GMP from XMP.
  Evidence for the pathway: by sequence model

Pathway: GMP biosynthesis (purine metabolism) in Corynebacterium efficiens (strain DSM 44549 / YS-314 / AJ 12310 / JCM 11189 / NBRC 100395).
